Aromatic-amino-acid aminotransferase (tyrB, b4054, UniProt P04693); also called ARAT, AROAT

Organism: Escherichia coli K-12 MG1655
EC: 2.6.1.57, 2.6.1.107
Location: Cytoplasm
General function: Involved in transferase activity
Specific function: An aromatic amino acid + 2-oxoglutarate = an aromatic oxo acid + L-glutamate

Reactions:
4-hydroxyphenylpyruvate + L-Glutamic acid + L-Glutamate => Oxoglutaric acid + L-Tyrosine
Ketoleucine + L-Glutamic acid + L-Glutamate => Oxoglutaric acid + L-Leucine
An aromatic amino acid + Oxoglutaric acid => an aromatic oxo acid + L-Glutamate

Metabolites:
2-Oxo-4-methylthiobutanoic acid; 4-Hydroxyphenylpyruvic acid; alpha-Ketoglutarate; Ketoleucine; L-Aspartic acid; L-Glutamate; L-Leucine; L-Methionine; L-Phenylalanine; L-Tyrosine; Oxalacetic acid; Oxoglutaric acid; Oxygen; Phenylpyruvic acid; Prephenate

Gene Ontology:
Function: binding; catalytic activity; cofactor binding; pyridoxal phosphate binding; transaminase activity; transferase activity; transferase activity, transferring nitrogenous groups
Process: biosynthetic process; cellular amino acid and derivative metabolic process; cellular amino acid metabolic process; cellular metabolic process; metabolic process

References:
PMID 8265357, PMID 9278503, PMID 3521591, PMID 16738553, PMID 10417420, PMID 3907634, PMID 3308851